Organism: Homo sapiens
Source: DisGeNet, disease

Members (18):
1. ABCB1, BAP1, BRAF, CDKN2A, CTNNB1, DAXX, EGFR, IGF1R, IGF2, MED12, MEN1, RB1, RRM1, SPARC, TERT, TOP2A, TP53, ZNRF3

Category: Adrenocortical carcinoma